PAX4 (paired box 4)
Homo sapiens, TRRUST v2

Content: regulatory links found by sentence-based text mining and checked by hand

Repressed targets (2):
- GCG (glucagon): PMID 17426099
- INS (insulin): PMID 17426099, 10601637

Targets, direction not stated (1):
- ISL1 (ISL LIM homeobox 1): PMID 15161765
